Possible Homo sapiens genes, matched automatically to the figure's text: SLTM, ACSM3

Caption: Possible connection between the Warburg and Hoffman effects. Glycolysis is connected to the methionine cycle through the folate cycle, whereby serine derived from 3-phosphoglycerate provides one-carbon units. This pathway is important in cancer cells because the folate cycle feeds both nucleotide and SAM biosynthesis. SAM levels are especially impacted by the folate cycle because it is important for re-methylation of homocysteine to methionine, as well as ATP synthesis. Both methionine and ATP are substrates for formation of SAM.
Paper: Methionine Dependence of Cancer. Peter Kaiser. Biomolecules. 2020 Apr;10(4):568. PMC7226524, F3
Pathway figure: Possible connection between the Warburg and Hoffman effects
